Lactic Acid
Eremias argus, Comparative Toxicogenomics Database, MeSH D019344

Effects on cell and tissue processes:
- [cyfluthrin results in decreased regulation of cellular metabolic process] which results in increased abundance of Lactic Acid, in Liver (PMID 32203733)
